beta-Muricholate (cpd17826) in ModelSEED biochemistry

formula C24H39O5, charge -1; SMILES C[C@H](CCC(=O)[O-])[C@H]1CC[C@H]2[C@@H]3[C@@H](O)[C@@H](O)[C@@H]4C[C@H](O)CC[C@]4(C)[C@H]3CC[C@]12C; InChIKey DKPMWHFRUGMUKF-CRKPLTDNSA-M

Synonyms: 3alpha,6beta,7beta-Trihydroxy-5beta-cholan-24-oic acid; 3alpha,6beta,7beta-trihydroxy-5beta-cholan-24-oic acid; 5beta-Cholanic acid-3alpha,6beta,7beta-triol; 5beta-cholanic acid-3alpha,6beta,7beta-triol; beta-Muricholic acid; beta-muricholic acid

KEGG C17726; MetaCyc CPD-16583; ChEBI 134119

Formed in:
- O2 + Ursodiol + reduced [NADPH--hemoprotein reductase] <=> H2O + H+ + beta-Muricholate + oxidized [NADPH--hemoprotein reductase] (rxn53152)
Consumed in:
- beta-Muricholate + lithocholoyl-CoA <=> Lithocholate + beta-muricholoyl-CoA (rxn53565)
- Deoxycholoyl-CoA + beta-Muricholate <=> Deoxycholate + beta-muricholoyl-CoA (rxn53566)
- beta-Muricholate + allodeoxycholoyl-CoA <=> Allodeoxycholate + beta-muricholoyl-CoA (rxn53567)